Sildenafil Citrate
Homo sapiens, Comparative Toxicogenomics Database, MeSH D000068677

Sildenafil Citrate results in increased activity of protein:
- CFTR (PMID 12714375)
- REN (PMID 15613622)

Sildenafil Citrate results in decreased activity of protein:
- CYP1B1 (PMID 33814510)
- PDE5A (PMID 10422958)

Sildenafil Citrate results in increased expression of protein modified form:
- AGT (PMID 15613622)

Sildenafil Citrate affects the localization of protein mutant form:
- CFTR (PMID 15618584)

Sildenafil Citrate affects the expression of protein:
- NPPB (PMID 19179780)

Interactions in context:
- Sildenafil Citrate promotes the reaction [Doxorubicin results in decreased phosphorylation of BAD protein] (PMID 20884855)
- BCL2L1 protein affects the susceptibility to Sildenafil Citrate (PMID 20884855)
- BCL2L1 protein inhibits the reaction [Sildenafil Citrate results in increased activity of Doxorubicin] (PMID 20884855)
- Sildenafil Citrate promotes the reaction [Doxorubicin results in decreased expression of BCL2L1 protein] (PMID 20884855)
- CASP3 protein promotes the reaction [Sildenafil Citrate results in increased susceptibility to Doxorubicin] (PMID 20155316)
- Sildenafil Citrate promotes the reaction [Doxorubicin results in increased activity of CASP3 protein] (PMID 20884855)
- CASP9 protein affects the susceptibility to Sildenafil Citrate (PMID 20884855)
- CASP9 protein mutant form inhibits the reaction [Sildenafil Citrate results in increased activity of Doxorubicin] (PMID 20884855)
- Sildenafil Citrate promotes the reaction [Doxorubicin results in increased activity of CASP9 protein] (PMID 20884855)
- Sildenafil Citrate promotes the reaction [CFTR protein affects the secretion of Chlorides] (PMID 12714375)
- Sildenafil Citrate inhibits the reaction [EDN1 protein results in increased expression of TRPC1 mRNA] (PMID 18818482)
- Sildenafil Citrate promotes the reaction [Atorvastatin inhibits the reaction [Tetradecanoylphorbol Acetate results in increased activity of MMP9 protein]] (PMID 26614570)
- Sildenafil Citrate inhibits the reaction [PDE8B protein results in increased metabolism of Cyclic AMP] (PMID 12681444)
- Sildenafil Citrate inhibits the reaction [SLC22A2 protein results in increased uptake of 4-(4-dimethylaminostyryl)-1-methylpyridinium] (PMID 21599003)
- TP53 protein inhibits the reaction [Sildenafil Citrate results in increased susceptibility to Doxorubicin] (PMID 20155316)

Effects on cell and tissue processes:
- Sildenafil Citrate inhibits the reaction [EDN1 protein results in increased calcium-mediated signaling], in Pulmonary Artery, Muscle, Smooth, Cells, Cultured (PMID 18818482)
- [Sildenafil Citrate co-treated with Crizotinib co-treated with palbociclib co-treated with tocophersolan] results in decreased cell population proliferation, in Lung, Cell Line, Tumor (PMID 25308930)
- Sildenafil Citrate inhibits the reaction [EDN1 protein results in increased cell population proliferation], in Pulmonary Artery, Muscle, Smooth, Cells, Cultured (PMID 18818482)
- Sildenafil Citrate results in increased cell population proliferation, in CD8-Positive T-Lymphocytes (PMID 17101732)
- Sildenafil Citrate results in increased cell population proliferation, in CD4-Positive T-Lymphocytes (PMID 17101732)
- [NPPA protein co-treated with Sildenafil Citrate] results in increased cGMP biosynthetic process, in Retinal Pigment Epithelium, Cell Line (PMID 16943225)
- Sildenafil Citrate results in increased glomerular filtration, in Kidney (PMID 11602866)
- Sildenafil Citrate results in increased positive regulation of penile erection, in Penis (PMID 8858389)
- [Sildenafil Citrate co-treated with Nitric Oxide] results in decreased regulation of blood pressure, in Pulmonary Artery (PMID 15888841)
- Sildenafil Citrate results in decreased regulation of blood pressure, in Pulmonary Artery (PMID 14531479, 15888841)
- Sildenafil Citrate results in decreased regulation of blood pressure, in Cardiovascular System (PMID 12196335, 15613622, 16422873)
- Sildenafil Citrate affects regulation of cardiac muscle cell contraction, in Pluripotent Stem Cells, Myocytes, Cardiac (PMID 25237062)
- Sildenafil Citrate affects regulation of heart rate, in Heart (PMID 18667251)
- Sildenafil Citrate results in decreased regulation of heart rate, in Heart (PMID 12196335)
- Sildenafil Citrate results in increased regulation of heart rate, in Heart (PMID 15613622, 16422873)
- Sildenafil Citrate results in decreased renal sodium excretion, in Urine (PMID 15613622)
- Sildenafil Citrate results in decreased response to oxidative stress, in Uterus (PMID 19912049)
- [Sildenafil Citrate co-treated with Nitric Oxide] results in decreased vasoconstriction, in Cardiovascular System (PMID 15888841)
- Sildenafil Citrate inhibits the reaction [15-Hydroxy-11 alpha,9 alpha-(epoxymethano)prosta-5,13-dienoic Acid results in increased vasoconstriction], in Myometrium, Blood Vessels (PMID 15713717)
- Sildenafil Citrate inhibits the reaction [AVP protein results in increased vasoconstriction], in Myometrium, Blood Vessels (PMID 15713717)
- Sildenafil Citrate inhibits the reaction [Phenylephrine results in increased vasoconstriction], in Hand, Veins (PMID 11557915)
- Sildenafil Citrate results in decreased vasoconstriction, in Cardiovascular System (PMID 15888841, 16422873)
- Sildenafil Citrate results in decreased vasoconstriction, in Uterus, Arteries (PMID 19912049)
- 8-bromo-beta-phenyl-1,N(2)-ethenoguanosine 3',5'-cyclic monophosphorothioate inhibits the reaction [Sildenafil Citrate results in increased vasodilation], in Chorion, Arteries (PMID 19389232)
- Methylene Blue inhibits the reaction [Sildenafil Citrate results in increased vasodilation], in Chorion, Arteries (PMID 19389232)
- Sildenafil Citrate promotes the reaction [Acetylcholine affects vasodilation], in Forearm (PMID 12695418)
- Sildenafil Citrate promotes the reaction [Nitric Oxide results in increased vasodilation], in Pulmonary Artery (PMID 15888841)
- Sildenafil Citrate promotes the reaction [Nitroglycerin results in increased vasodilation], in Hand, Veins (PMID 11557915)
- Sildenafil Citrate promotes the reaction [Nitroprusside results in increased vasodilation], in Forearm (PMID 12695418)
- Sildenafil Citrate promotes the reaction [Nitroprusside results in increased vasodilation], in Chorion, Arteries (PMID 19389232)
- Sildenafil Citrate results in increased vasodilation, in Lung (PMID 14530859)
- Sildenafil Citrate results in increased vasodilation, in Pulmonary Artery (PMID 14531479, 15464333, 15761645)
- Sildenafil Citrate results in increased vasodilation, in Kidney (PMID 11602866)
- Sildenafil Citrate results in increased vasodilation, in Myometrium, Blood Vessels (PMID 15713717)
- Sildenafil Citrate results in increased vasodilation, in Brachial Artery (PMID 10987609)
- Sildenafil Citrate results in increased vasodilation, in Lung, Blood Vessels (PMID 12354470)
- Sildenafil Citrate results in increased vasodilation, in Retinal Vessels, Veins (PMID 14578411)
- Sildenafil Citrate results in increased vasodilation, in Chorion, Arteries (PMID 19389232)
- Sildenafil Citrate results in decreased xenobiotic transmembrane transport, in HEK293 Cells, Cell-Free System (PMID 15897250)
- [Sildenafil Citrate results in decreased xenobiotic transmembrane transport] which results in decreased export of Fluorodeoxyuridylate, in HEK293 Cells, Cell-Free System (PMID 15897250)
